# PlexinA3-Nrp1 complex

Organism: Homo sapiens
Source: CORUM
Cell line: COS cells
Purification: anti tag coimmunoprecipitation
Reference: PMID 10520995

Subunits (2):
- NRP1 (neuropilin 1): Neuropilin-1
- PLXNA3 (plexin A3): Plexin-A3

Functions: nervous system development; neuron projection development
